# Prohormone convertase 1/3 deficiency
KEGG disease H02105
Category: Endocrine and metabolic disease

Proprotein convertase 1/3 (PC1/3) deficiency is a rare autosomal recessive disorder caused by mutations in the PCSK1 gene. It is associated with early-onset obesity, severe malabsorptive diarrhea, certain endocrine abnormalities, and dysregulation of glucose homeostasis. PC1/3 is an endoprotease that processes many prohormones expressed in endocrine and neuronal cells.

## Genes
PCSK1 (proprotein convertase subtilisin/kexin type 1)

## Networks
Neuroactive ligand signaling (nt06544)

## Drugs
Setmelanotide acetate

## Parent group
Genetic obesity

## Classification
Human diseases in ICD-11 classification > 05 Endocrine, nutritional or metabolic diseases > Nutritional disorders > Overweight, obesity or specific nutrient excesses > Overweight or obesity > 5B81  Obesity
Pathway-based classification of diseases > Signal transduction > nt06544  Neuroactive ligand signaling

## Cross-references
ICD-11: 5B81.Y
MeSH: C563423
OMIM: 600955

## References
Jackson RS et al. Obesity and impaired prohormone processing associated with mutations in the human prohormone convertase 1 gene. Nat Genet 16:303-6 (1997) PMID:9207799
Farooqi IS et al. Hyperphagia and early-onset obesity due to a novel homozygous missense mutation in prohormone convertase 1/3. J Clin Endocrinol Metab 92:3369-73 (2007) doi:10.1210/jc.2007-0687
Martin MG et al. Congenital proprotein convertase 1/3 deficiency causes malabsorptive diarrhea and other endocrinopathies in a pediatric cohort. Gastroenterology 145:138-48 (2013) doi:10.1053/j.gastro.2013.03.048
